Reaction: H2O + Chenodeoxycholoyl-CoA <-> Coenzyme A + Chenodeoxycholate (SABIO-RK)
MetaNetX Reaction: MNXR146273
Rhea Reaction: 31511
MetaCyc Reaction: RXN-14289